Polyphosphate kinase (ppk, b2501, UniProt P0A7B1); also called ATP-polyphosphate phosphotransferase, Polyphosphoric acid kinase

Organism: Escherichia coli K-12 MG1655
EC: 2.7.4.1
Location: Cell inner membrane; Peripheral membrane protein
General function: Involved in catalytic activity
Specific function: Catalyzes the reversible transfer of the terminal phosphate of ATP to form a long-chain polyphosphate (polyP). Can form linear polymers of orthophosphate with chain lengths up to 1000 or more. Can also act in the reverse direction to form ATP in the presence of excess ADP. Can also use GTP instead of ATP; but the efficiency of GTP is 5% that of ATP

Reactions
Adenosine triphosphate + (phosphate)(n) => ADP + (phosphate)(n+1)

Metabolites
Adenosine triphosphate; ADP; Phosphate; Pyrophosphate; Triphosphate

Gene Ontology
Component: macromolecular complex; polyphosphate kinase complex; protein complex
Function: catalytic activity; kinase activity; polyphosphate kinase activity; transferase activity; transferase activity, transferring phosphorus-containing groups
Process: cellular metabolic process; metabolic process; phosphate metabolic process; phosphorus metabolic process; polyphosphate biosynthetic process; polyphosphate metabolic process

References
PMID 1331061, PMID 8380170, PMID 9278503, PMID 16738553, PMID 8962061, PMID 3301838, PMID 9205837